Relations of Homo sapiens MAZ in Comparative Toxicogenomics Database, through Pathway Commons
Pathway Commons computed the links between genes from records about chemicals. Many just mean that two genes share a chemical or a treatment in the cited papers.

MAZ has its state changed by ABCB1 [PMID 25728017, 28903495]; ALAD [PMID 16341691, 19515364, 20510440, 28903495, 30025905, 30081045]; ALDH2 [PMID 28212632, 28903495]; BACH1 [PMID 28903495, 36096218]; GCLM [PMID 25728017, 28903495]; GSTT1 [PMID 25728017, 28903495]; HECTD4 [PMID 28212632, 28903495]; MT2A [PMID 22005883, 28903495]; MYL2 [PMID 28212632, 28903495]; OGA; SLC11A2 [PMID 25483413, 28903495]; SLC4A7 [PMID 17687451, 28903495]; STIM1 [PMID 24953315, 28903495]; TRPC1 [PMID 24953315, 28903495]; VDR [PMID 19515364, 20692022, 23433214, 28903495].
MAZ is affected by 17beta-estradiol [PMID 21826169]; CGP 52608 [PMID 28238834]; Enterolactone [PMID 19167446]; FR900359 [PMID 37730182]; N(alpha)-methyl-L-tryptophan [PMID 31054353]; Resveratrol [PMID 23557933]; Selenium [PMID 19244175]; aflatoxin B1 [PMID 30157460]; all-trans-retinoic acid [PMID 17218384, 33167477]; ampicillin [PMID 21632981]; aristolochic acid A [PMID 33212167]; arsenite(3-) [PMID 23974009]; benzo[a]pyrene [PMID 27901495, 30157460]; benzo[e]pyrene [PMID 30157460]; bis(2-ethylhexyl) phthalate [PMID 31163220]; bisphenol A [PMID 21826169, 25181051, 33376534]; bortezomib [PMID 20977926]; butanal [PMID 26079696]; cobalt dichloride [PMID 17553155, 19320972]; copper(II) sulfate [PMID 19549813]; coumestrol [PMID 19167446]; dicrotophos [PMID 28302478]; enzyme inhibitor [PMID 23301498]; genistein [PMID 16705744]; lead(0) [PMID 28903495].
MAZ is affected by methapyrilene [PMID 30157460]; methylarsonous acid [PMID 24625837]; ozone [PMID 35430440]; perfluorohexanesulfonic acid [PMID 25812627]; perfluorononanoic acid [PMID 25812627]; perfluorooctane-1-sulfonic acid [PMID 25812627]; perfluorooctanoic acid [PMID 25812627]; quercetin [PMID 35688186]; ribonucleotide; sunitinib [PMID 31533062]; trichostatin A [PMID 28542535]; valproic acid [PMID 25979313, 29154799].
MAZ is in a complex with RORA.